SH3GLB2 (SH3-domain GRB2-like endophilin B2)
Signalling relations curated in SPIKE. Organism: Homo sapiens.

Interacts with: MAGED4 (Y2H) [PMID 16189514]; MAGEA1 (IP) [PMID 16189514]; UBA5 (IP) [PMID 20562859]; PA2G4 (IP) [PMID 20562859]; PGK1 (IP) [PMID 20562859]; CCDC158 (Y2H) [PMID 16189514]; FKBP4 (IP) [PMID 20562859]